# succinate-semialdehyde dehydrogenase [NAD(P)+]
EC 1.2.1.16
Class: Oxidoreductases > Acting on the aldehyde or oxo group of donors > With NAD+ or NADP+ as acceptor
Systematic name: succinate-semialdehyde:NAD(P)+ oxidoreductase
Also called: succinate semialdehyde dehydrogenase (nicotinamide adenine dinucleotide (phosphate)); succinate-semialdehyde dehydrogenase [NAD(P)]

## Reaction
- succinate semialdehyde + NAD(P)+ + H2O = succinate + NAD(P)H + 2 H+

## Reactions in KEGG
- Succinate semialdehyde + NAD+ + H2O <=> Succinate + NADH + H+ (R00713)
- Succinate semialdehyde + NADP+ + H2O <=> Succinate + NADPH + H+ (R00714)

## Substrates
- succinate semialdehyde; NAD+; NADP+; H2O

## Products
- succinate; NADH; NADPH; H+

## Pathways
- Alanine, aspartate and glutamate metabolism (map00250)
- Tyrosine metabolism (map00350)
- Butanoate metabolism (map00650)
- Nicotinate and nicotinamide metabolism (map00760)
- Metabolic pathways (map01100)
- Microbial metabolism in diverse environments (map01120)

## Orthologs
- succinate-semialdehyde dehydrogenase (sad, K08324): E. coli sad
- succinate-semialdehyde dehydrogenase / glutarate-semialdehyde dehydrogenase (gabD, K00135): budding yeast UGA2; E. coli gabD

## History
- EC 1.2.1.16 created 1965

## References
- Jakoby WB. Aldehyde dehydrogenases. In: Boyer PD, Lardy H, Myrback K (eds). The Enzymes. 2nd ed. Vol. 7. New York: Academic Press; 1963. p. 203-221.
- JAKOBY WB and SCOTT EM. Aldehyde oxidation. III. Succinic semialdehyde dehydrogenase. J Biol Chem 234:937-40 (1959) PMID:13654295
- NIRENBERG MW and JAKOBY WB. Enzymatic utilization of gamma-hydroxybutyric acid. J Biol Chem 235:954-60 (1960) PMID:14427301
